A compound

## Properties
- Formula: C31H48N7O17P3S
- Exact mass: 915.2040
- Mol weight: 915.74

## Reactions
- Perillic acid + CoA + ATP <=> this compound + H2O + ADP + Orthophosphate (R06367, EC 6.2.1.-)
- Perillic acid + CoA + ATP <=> this compound + H2O + AMP + Diphosphate (R06368, EC 6.2.1.-)
- this compound + H2O <=> 2-Hydroxy-4-isopropenylcyclohexane-1-carboxyl-CoA (R06369, EC 4.2.1.-)

## Pathways
- Limonene and pinene degradation (map00903)
- Degradation of aromatic compounds (map01220)

The compound described above: Perillyl-CoA
KEGG compound C11929

## Cross-references
- PubChem: 14090
- NIKKAJI: J2.777.828C
